Curated chemical-gene interactions, Comparative Toxicogenomics Database
Organism: Xenopus laevis

Effects on cell and tissue processes:
- [Iopanoic Acid affects thyroid hormone metabolic process] which affects the abundance of the compound, in Thyroid Gland (PMID 35179606)

Compound: Diiodotyrosine (MeSH D004105)
